superpathway of C1 compounds oxidation to CO2

Source: MetaCyc pathway diagram

Processes:
1. H+ + methane + O2 + NAD(P)H => NAD(P)+ + MeOH + H2O
   catalysed by: sMMO (MMOB, MmoZ, MmoY, MmoX, OrfY, MmoC); soluble methane monooxygenase (MmoZ, MmoC, MmoX, OrfY, MmoY, MmoB)
2. 2 an oxidized cytochrome cL + MeOH => formaldehyde + 2 a reduced cytochrome cL + 2 H+
   catalysed by: MDH (MxaF, MoxI) (needs or is activated by pyrroloquinoline quinone [outer membrane-bounded periplasmic space], Ca2+ [outer membrane-bounded periplasmic space]); cytochrome c-dependent methanol dehydrogenase (MxaI, MxaF); MDH (MxaF, MxaI)
3. H2O + 2 an oxidized amicyanin + methylamine => formaldehyde + 2 H+ + ammonium + 2 a reduced amicyanin
   catalysed by: MADH (MauB, MauA); MADH (MauB, MauA) (needs or is activated by tryptophan tryptophylquinone [outer membrane-bounded periplasmic space]) (inhibited by hydroxylamine [outer membrane-bounded periplasmic space], semicarbazide [outer membrane-bounded periplasmic space], hydrazine [outer membrane-bounded periplasmic space]); MADH (MauA, MauB) (needs or is activated by tryptophan tryptophylquinone [outer membrane-bounded periplasmic space]) (inhibited by cuprizone [outer membrane-bounded periplasmic space], isoniazid [outer membrane-bounded periplasmic space], semicarbazide [outer membrane-bounded periplasmic space], Hg2+ [outer membrane-bounded periplasmic space]); methylamine dehydrogenase (methylamine dehydrogenase large subunit, methylamine dehydrogenase small subunit) (needs or is activated by tryptophan tryptophylquinone [outer membrane-bounded periplasmic space]) (inhibited by Hg2+ [outer membrane-bounded periplasmic space], cuprizone [outer membrane-bounded periplasmic space], isoniazid [outer membrane-bounded periplasmic space], semicarbazide [outer membrane-bounded periplasmic space]); MADH (MadA, MadB) (needs or is activated by tryptophan tryptophylquinone [outer membrane-bounded periplasmic space]) (inhibited by semicarbazide [outer membrane-bounded periplasmic space])
4. THMPT + formaldehyde => 5,10-methylene-tetrahydromethanopterin + H2O
5. NAD(P)+ + 5,10-methylene-tetrahydromethanopterin => 5,10-methenyltetrahydromethanopterin + NAD(P)H
   catalysed by: MtdB; MtdA
6. 5,10-methenyltetrahydromethanopterin + H2O <=> H+ + 5-formyl-tetrahydromethanopterin
   catalysed by: Mch; Mch (needs or is activated by Na+); Mch (needs or is activated by Mg2+) (inhibited by Mn2+, 10-formyl-tetrahydromethanopterin)
7. 5-formyl-tetrahydromethanopterin + H2O => THMPT + formate + H+
   catalysed by: formyltransferase/hydrolase complex (FhcD, FhcB, FhcC, FhcA) (needs or is activated by Na+, K+)
8. formaldehyde + glutathione => S-(hydroxymethyl)glutathione
   catalysed by: Gfa
9. S-(hydroxymethyl)glutathione + NAD(P)+ => S-formylglutathione + NAD(P)H + H+
   catalysed by: FrmA; FALDH; AdhI; FlhA; S-hydroxymethyl-glutathione dehydrogenase/S-nitrosoglutathione dehydrogenase
10. H2O + S-formylglutathione => glutathione + H+ + formate
   catalysed by: YeiG (inhibited by N-ethylmaleimide, iodoacetate, Zn2+, Cu2+); FghA; FrmB (inhibited by Zn2+, N-ethylmaleimide, iodoacetate, Cu2+); S-formylglutathione hydrolase (inhibited by 5,5'-dithio-bis-2-nitrobenzoate [cytoplasm], 2,4,6-trinitrobenzene sulfonate [cytoplasm], glutathione [cytoplasm], Hg2+ [cytoplasm], Ca2+ [cytoplasm])
11. H2O + formaldehyde + NAD+ => formate + 2 H+ + NADH
   catalysed by: Ald; FdhA (needs or is activated by Ni2+, Pd2+)
12. NAD+ + formate <=> NADH + CO2
   catalysed by: NAD-dependent formate dehydrogenase (NAD-dependent formate dehydrogenase β subunit, NAD-dependent formate dehydrogenase α subunit) (needs or is activated by W+6, FMN, an iron-sulfur cluster) (inhibited by azide); NAD-dependent formate dehydrogenase (needs or is activated by W+6, Se0) (inhibited by hν, EDTA, O2, hydrogen cyanide); AT5G14780; NAD-dependent formate dehydrogenase (needs or is activated by FMN) (inhibited by hydrogen cyanide, azide, NADH, p-hydroxymercuribenzoate, nitrate); NAD-dependent formate dehydrogenase (NAD-linked formate dehydrogenase δ subunit, NAD-linked formate dehydrogenase β subunit, NAD-linked formate dehydrogenase γ subunit, NAD-linked formate dehydrogenase α subunit) (needs or is activated by Mo2+, a flavin, an iron-sulfur cluster) (inhibited by NADP+, azide, chloride, nitrite, cyanate); formate dehydrogenase 1 (MMP1297, MMP1298); NAD-dependent formate dehydrogenase (NAD-dependent formate dehydrogenase α subunit, NAD-dependent formate dehydrogenase β subunit); Fdh (inhibited by 5,5'-dithio-bis-2-nitrobenzoate, N-ethylmaleimide, Hg2+, Ag+, azide, hydrogen cyanide); formate dehydrogenase

Identifier: PWY-1882
